Organism: Homo sapiens
Source: CancerGeneCensus, tumour types somatic

Members (2):
ARHGEF10L, IGF2BP2

Category: lymphoma